MNXR149984: R07564

Reaction: beta-cryptoxanthin (MNXM729605) = 3'-hydroxyechinenone (MNXM734802)
Not balanced or not checked.

The same reaction in each source database:
- ModelSEED rxn07395 (R07564): beta-Cryptoxanthin = 3-Hydroxyechinenone
